Pathway: XMP biosynthesis via salvage pathway
Organism: Bacillus anthracis (strain CDC 684 / NRRL 3495)

Class: Purine metabolism

Sub-pathway: XMP from xanthine
Step 1 of 1: Xanthine phosphoribosyltransferase, gene xpt (BAMEG_3002), UniProt C3L8M1, EC 2.4.2.22
  XMP + diphosphate = xanthine + 5-phospho-alpha-D-ribose 1-diphosphate [RHEA:10800]
  Location: Cytoplasm
  Function: Converts the preformed base xanthine, a product of nucleic acid breakdown, to xanthosine 5'-monophosphate (XMP), so it can be reused for RNA or DNA synthesis.
  Evidence for the pathway: by sequence model
